One subsystem of iEK1008, a genome-scale metabolic model of Mycobacterium tuberculosis H37Rv: 2 reactions and 2 genes.

1. NAD diphosphatase, EC 3.6.1.22, 3.6.1.9
   H2O + NAD+ => AMP + 2 H+ + NMN  (cytosol)
   Genes: nudC
   Rhea 11802, 11800; KEGG R00103; MetaNetX MNXR101861

2. Nicotinamide-nucleotide adenylyltransferase, EC 2.7.7.18, 2.7.7.1
   ATP + H+ + NMN => NAD+ + Diphosphate  (cytosol)
   Genes: nadD
   Rhea 21361, 21362; KEGG R00137; MetaNetX MNXR95841

Subsystem: Nicotinate and nicotinamide metabolism